Ephb1: innate immunity interactions
Curated in InnateDB. Organism: Mus musculus.

- Egr1 interacts with Ephb1 (physical association). chromatin immunoprecipitation assay, stem cell, embryo, PMID 19417216